Organism: Homo sapiens
Source: miRTarBase
Content: experimentally tested microRNA to target interactions; genes are those of the organism named

Weak evidence from HITS-CLIP, PMID 19536157 (4):
- ABHD15 (abhydrolase domain containing 15)
- TRIP4 (thyroid hormone receptor interactor 4)
- CERS4 (ceramide synthase 4)
- LRRC2 (leucine rich repeat containing 2)

Weak evidence from HITS-CLIP, PMID 23313552 (1):
- RHOBTB3 (Rho related BTB domain containing 3)

Weak evidence from HITS-CLIP, PMID 23824327 (3):
- MPV17L (MPV17 mitochondrial inner membrane protein like)
- PAFAH1B1 (platelet activating factor acetylhydrolase 1b regulatory subunit 1)
- SLC9A8 (solute carrier family 9 member A8)

Weak evidence from HITS-CLIP, PMID 24906430 (1):
PRKCB

Weak evidence from PAR-CLIP, PMID 21572407 (2):
LIN28B CD164

Weak evidence from PAR-CLIP, PMID 22012620 (3):
- DCAF16 (DDB1 and CUL4 associated factor 16)
- PHF5A (PHD finger protein 5A)
- NAT10 (N-acetyltransferase 10)

Weak evidence from PAR-CLIP, PMID 23446348 (3):
IGF2BP1, OTX1, STARD8

Weak evidence from PAR-CLIP, PMID 23592263 (3):
- URM1 (ubiquitin related modifier 1)
- ABL1 (ABL proto-oncogene 1, non-receptor tyrosine kinase)
- TMEM64 (transmembrane protein 64)

Weak evidence from PAR-CLIP, PMID 26701625 (2):
SBF1, CDKN1A

Weak evidence from PAR-CLIP, PMID 27292025 (2):
PSD UBBP4

microRNA: hsa-miR-4718
